Text mining of the figure suggests these Homo sapiens genes: ADCY1, ADCY2, ADCY3, ADCY4, ADCY5, ADCY6, ADCY7, ADCY8, ADCY9, ADCY10, FYN, MAP2K7, MAP2K1, MAP2K2, MAPK3, MAPK1, FGFR3, SLC2A1

Caption: Neurochemical and biochemical mechanisms mediating 5-HT6 receptor functions. In addition to the activation of cAMP signalling pathways, 5-HT6 receptors activate the extracellular signal regulated kinase1/2 (ERK1/2) via Fyn-dependent pathway. The proposed neurochemical circuitry for 5-HT6 receptors to influence cognition involves modulation of cholinergic and/or glutamatergic activity through GABAergic interneurons. AC: adenylate cyclase; ACH: acetylcholine; Glut: glutamate. (+): stimulation; (—): inhibition. (adapted and modified from []).
Paper: In Silico Screening of Natural Compounds for Candidates 5HT6 Receptor Antagonists against Alzheimer’s Disease. Tijana Bojić, et al. Molecules. 2022 May;27(9):2626. PMC9101541, F1
Pathway figure: In Silico Screening of Natural Compounds for Candidates 5HT6 Receptor Antagonists against Alzheimer’s Disease
